Curated chemical-gene interactions, Comparative Toxicogenomics Database
Organism: organism not stated

The compound results in decreased expression of protein:
- APP (PMID 17680773)

The compound results in decreased secretion of protein modified form:
- APP (PMID 17680773)

Interactions in context:
- [the compound binds to Copper] which results in increased degradation of APP protein modified form (PMID 17680773)
- [the compound binds to Zinc] which results in increased degradation of APP protein modified form (PMID 17680773)
- Iron inhibits the reaction [the compound results in decreased expression of APP protein] (PMID 17680773)
- pyrazolanthrone inhibits the reaction [[the compound binds to Copper] which results in increased degradation of APP protein modified form] (PMID 17680773)

Compound: Clioquinol (MeSH D007464)
